Relations of Homo sapiens GPANK1 in Comparative Toxicogenomics Database, through Pathway Commons

GPANK1 is affected by Arsenic [PMID 25304211]; all-trans-retinoic acid [PMID 33167477]; atrazine [PMID 22378314]; benzo[a]pyrene [PMID 27901495]; benzo[e]pyrene [PMID 30157460]; bortezomib [PMID 20977926]; copper(II) sulfate [PMID 19549813]; cyclosporin A [PMID 20106945, 27989131]; hydrogen peroxide [PMID 20044591]; menadione [PMID 20044591]; methapyrilene [PMID 30157460]; methyl methanesulfonate [PMID 23649840]; quercetin [PMID 21632981]; urethane [PMID 28818685].